Large1, Pomgnt1, Pomt2 mouse PMID:21970971
GO-CAM causal activity model. Organism: Mus musculus.
Gene products: Large1, Pomgnt1, Pomt2

Activities:
1. activity of Large1 [mutant phenotype: PMID 21970971]
   is causally upstream of or within reactive gliosis [mutant phenotype: PMID 21970971]
2. activity of Pomgnt1 [mutant phenotype: PMID 21970971]
   is causally upstream of or within reactive gliosis [mutant phenotype: PMID 21970971]
3. activity of Pomt2 [mutant phenotype: PMID 21970971]
   is causally upstream of or within reactive gliosis [mutant phenotype: PMID 21970971]
4. activity of Large1 [mutant phenotype: PMID 21970971]
   is causally upstream of or within dentate gyrus development [mutant phenotype: PMID 21970971]
5. activity of Pomgnt1 [mutant phenotype: PMID 21970971]
   is causally upstream of or within dentate gyrus development [mutant phenotype: PMID 21970971]
6. activity of Pomt2 [mutant phenotype: PMID 21970971]
   is causally upstream of or within dentate gyrus development [mutant phenotype: PMID 21970971]
7. activity of Large1 [mutant phenotype: PMID 21970971]
   is causally upstream of or within basement membrane organization [mutant phenotype: PMID 21970971]
8. activity of Pomgnt1 [mutant phenotype: PMID 21970971]
   is causally upstream of or within basement membrane organization [mutant phenotype: PMID 21970971]
9. activity of Pomt2 [mutant phenotype: PMID 21970971]
   is causally upstream of or within basement membrane organization [mutant phenotype: PMID 21970971]